# SIK2 (salt inducible kinase 2)

Organism: Homo sapiens
Source: iPTMnet

Substrates (phosphorylation sites) (5):
- CRTC1 (CREB regulated transcription coactivator 1): S151 (UniProt); PMID 16817901
- CRTC2 (CREB regulated transcription coactivator 2): S171 (HPRD); S171 (SIGNOR); S171 (UniProt); PMID 15454081, 18669648, 16308421, 20577053
- IRS1 (insulin receptor substrate 1): S794 (HPRD); S794 (SIGNOR); S794 (UniProt); PMID 12624099
- CDK5R1 (cyclin dependent kinase 5 regulatory subunit 1): S91 (SIGNOR); PMID 24561619
- CEP250 (centrosomal protein 250): S2392 (SIGNOR); S2394 (SIGNOR); PMID 20708153
